Organism: Shewanella putrefaciens (strain CN-32 / ATCC BAA-453)

Sub-pathway: alpha-ribazole from 5,6-dimethylbenzimidazole
Step 1 of 2: Nicotinate-nucleotide--dimethylbenzimidazole phosphoribosyltransferase, gene cobT (Sputcn32_2961), UniProt A4Y9P3, EC 2.4.2.21
  5,6-dimethylbenzimidazole + nicotinate beta-D-ribonucleotide = alpha-ribazole 5'-phosphate + nicotinate + H(+) [RHEA:11196]
  Evidence for the pathway: by sequence model

Pathway: alpha-ribazole biosynthesis (nucleoside biosynthesis) in Shewanella putrefaciens (strain CN-32 / ATCC BAA-453).
